BIN2P1 (Homo sapiens): relations recorded in Comparative Toxicogenomics Database

BIN2P1 is affected by sulforaphane [PMID 26833863].